Pathway figure: IGF signaling in the placenta
Paper: Shifting perspectives from “oncogenic” to oncofetal proteins; how these factors drive placental development. Rachel C. West, et al. Reprod Biol Endocrinol. 2018;16:101. PMC6195737, F2
Text mining of the figure suggests these Homo sapiens genes: IGF1, IGF2, IGFBP3, BCL2

Caption: IGF signaling in the placenta. IGF regulates cell proliferation and survival in placenta cells through several mechanisms. Both IGF-1 and IGF-2 bind to the IGF-1R to stimulate the MEK/ERK pathway and the PI3K pathway to promote cell proliferation and evasion of apoptosis. Additionally, downregulation of p53 leads to higher levels of IGF’s allowing for more proliferation and cell survival
